Organism: Komagataella phaffii (strain GS115 / ATCC 20864) (Yeast) (Pichia pastoris)

Sub-pathway: protein N(6)-(lipoyl)lysine from octanoyl-[acyl-carrier-protein]
Step 2 of 2: Lipoyl synthase, mitochondrial, gene PAS_chr1-4_0425, UniProt C4QYF2, EC 2.8.1.8
  [[Fe-S] cluster scaffold protein carrying a second [4Fe-4S](2+) cluster] + N(6)-octanoyl-L-lysyl-[protein] + 2 oxidized [2Fe-2S]-[ferredoxin] + 2 S-adenosyl-L-methionine + 4 H(+) = [[Fe-S] cluster scaffold protein] + N(6)-[(R)-dihydrolipoyl]-L-lysyl-[protein] + 4 Fe(3+) + 2 hydrogen sulfide + 2 5'-deoxyadenosine + 2 L-methionine + 2 reduced [2Fe-2S]-[ferredoxin] [RHEA:16585]
  Cofactors: [4Fe-4S] cluster
  Location: Mitochondrion
  Function: Catalyzes the radical-mediated insertion of two sulfur atoms into the C-6 and C-8 positions of the octanoyl moiety bound to the lipoyl domains of lipoate-dependent enzymes, thereby converting the octanoylated domains into lipoylated derivatives.
  Evidence for the pathway: by sequence model

Pathway: protein lipoylation via endogenous pathway (protein modification) in Komagataella phaffii (strain GS115 / ATCC 20864) (Yeast) (Pichia pastoris).
